Pathway figure: Hypoxia: The Cornerstone of Glioblastoma
Paper: Hypoxia: The Cornerstone of Glioblastoma. Marta Domènech, et al. Int J Mol Sci. 2021 Nov;22(22):12608. PMC8620858, F1
Candidate Homo sapiens genes, from OCR of the figure and alias matching: LDHA, PDK1, PTEN, MTOR, BNIP3, EPO, ELOB, ELOC, VHL, CUL2, RBX1, UBXN7, NOTCH1, SOX2

Caption: HIF-1 signaling pathway in GB. The presence of oxygen (O2) leads HIF-1α ubiquitination and its proteasome degradation via the VHL complex. Hypoxia stabilizes HIF-1α after it translocates to the nucleus, heterodimerizing with HIF-1β, after its binding to DNA, helped by the coactivators P300/CBF to perform its action as a transcription factor. The PI3K/PTEN and MAPK/ERK pathways con also activate HIF-1 due to activator mutations and due to the activation of receptor tyrosine kinase (RTK) or the presence of growth factor (GF). HIF-1 activation promotes the transcription of several genes activating angiogenesis, metabolic reprogramming, cell invasion, immunosuppression, and cancer stem cell phenotypes.
